Curated chemical-gene interactions, Comparative Toxicogenomics Database
Organism: Mus musculus

The compound results in increased expression of mRNA:
- Abcb1a, Abcc3, Abcc5, Abcf1, Abhd6, Acaa1a, Acaa1b, Acat2, Acat3, Aco2, Acox1, Adh5, Ahr, Akr1b10, Akr1b8, Alas1, Aldh1a1, Aldh2, Aldh3a2, Aldoa, Aldob, Aldoc, Amdhd2, Ap2m1, Apoa1, Apoc3, Arf1, Arid4b, Arl1, Arnt2, Arpp19, Arsa, Atg3, Atp11b, Atp5f1a, Atp5f1b, Atp5f1e, Atp6v1d, Axin1, B4galt1, Bad, Banf1, Becn1, Bhlhe40, Bloc1s2, Blvra, Bnip3, Bpnt1, Bsg, Btg2, Capg, Ca9, Carmil1, Casp7, Cat, Cblb, Cbr1, Cbr3, Ccne2, Cda, Cdk7, Cdkn1a, Cebpb, Ces1g, Ces2a, Ces2b, Ces2c, Cetn3, Chmp6, Cib1, Cidec, Cltb, Cndp2, Cog4, Comt, Copb2, Cops5, Cox6b1, Cps1, Creb3l3, Crebbp, Creg1, Crkl, Cry1, Cs, Cth, Ctnnd1, Cyb561, Cyp1a1, Cyp2a5, Cyp2c65, Dbp, Ddit3, Ddit4, Dera, Dhfr, Dnajb6, Dppa5a, Dsc2, Dusp6, Dynlt3, Eci1, Eif2ak2, Eif4b, Eif4ebp1, Elovl6, Ephx1, Ephx2, Etfb, Fabp1, Fabp2, Fat1, Fcer2a, Fdft1, Fis1, Fkbp5, Fmo5, Fos, Foxj3, Frs2, Gabarap, Gale, Gapdh, Gclc, Gclm, Gdnf, Gfod1, Glod4, Glrx, Gpr17, Gpx2, Gpx4, Grb7, Gsr, Gsta1, Gsta2, Gsta3, Gstm2, Gstm3, Gstp1, Gstt3, Gxylt1, Hebp1, Hjurp, Hmg20b, Hook2, Hsd17b11, Hsd3b2, Hsd3b3, Hspa1b (PMID 31558096)
- Hspa8, Idh3g, Iqgap1, Irs1, Iyd, Jun, Kat6a, Kdm3a, Klf4, Krt19, Krt8, Lamp1, Lipa, Lss, Ltbr, Lypla1, Maff, Maoa, Mapk1ip1l, Mapk3, Mat2a, Me1, Mindy1, Morf4l2, Mrps16, Mrps34, Mrps6, Mthfd1l, Mvp, Naca, Ndufa1, Ndufa9, Ndufb10, Ndufb5, Ndufb6, Net1, Nfkbib, Nherf1, Nqo1, Nr1i2, Nr1i3, Nrap, Opn3, Osgin1, Oxct1, P4hb, Pak4, Parl, Pbdc1, Pccb, Pdlim1, Pfkl, Pfn1, Pgm2, Pgrmc1, Phpt1, Pik3c2b, Plk3, Pnkp, Pold4, Polr1d, Por, Ppara, Ppp1r27, Prdx1, Prdx3, Prkaa2, Prkca, Prkcd, Psmc4, Psmd14, Psmd8, Psme2, Psmg1, Psph, Ptger4, Qdpr, Rab11a, Rab31, Rac1, Rapgef2, Rb1, Rheb, Rplp0, S100a11, S100a6, Scp2, Septin5, Sh3gl2, Skp1, Slc11a2, Slc16a3, Slc47a1, Slc51a, Slc6a8, Slc7a11, Snrpb, Snx7, Sod1, Spcs2, Sqor, Srd5a1, Srxn1, St14, Strbp, Stub1, Stxbp2, Sult1b1, Taldo1, Tax1bp3, Tcp1, Tigar, Timm17a, Tmc7, Tnip1, Tor1a, Tpi1, Trib1, Tsc22d3, Tsku, Ttc17, Tuba4a, Tubb2a, Txnrd1, Txnrd2, Ugdh, Ugt1a5, Ugt1a6a, Ugt1a7c, UGT2B15, Ugt2b35, Ugt2b36, Ugt2b5, Uqcrfs1, Vat1, Vdac1, Vps4a, Wipf2, Xpo7, Ykt6, Ywhaz, Znhit6 (PMID 31558096)

The compound results in decreased expression of mRNA:
- Acd, Ace, Acta2, Coq8a, Adcy6, Agmat, Aldh7a1, Alox5ap, Alyref2, Apoe, App, Aqp1, Arhgap9, Arnt, Atp1a1, Bbc3, Bdh1, Bgn, Bmp6, C1qa, C1qb, C1qc, C2cd2, Calcoco1, Canx, Casc3, Cav1, Cavin2, Ccnd2, Cct6a, Cd48, Cd74, Cdk19, Cdk4, Cdkn1b, Ceacam1, Cenpf, Cenpi, Ces2g, Cetn2, Cirbp, Ckm, Cldn7, Clip3, Clstn1, Cnksr3, Cnn1, Cnn3, Col1a1, Col4a1, Col4a2, Col6a2, Col6a3, Creb1, Creld2, Cryab, Csf1r, Csrp1, Ctss, Cxcl10, Cycs, Cyp3a41a, Cyp3a41b, Dctpp1, Dhx29, Dio1, Dkc1, Dlg3, Dnttip2, Dpt, Dtl, Dusp3, Dyrk3, E2f2, Ecm1, Edem1, Egr1, Eif2s3x, Eif3g, Eif3i, Eif4g1, Elavl1, Elovl5, Adgrl4, Eml3, Enpp1, Erbb2, Ero1b, Evl, Ext1, F2r, Fasn, Fbl, Fbn1, Fbxo5, Fcgr3, Fgf1, Fkbp4, Flna, Fn1, Fpgs, Fyn, Fzd7, G6pc1, Gaa, Gabra4, Gadd45g, Gars1, Gimap4, Gimap6, Glt28d2, Glul, Gnai2, Golt1b, Gzma, Gzmb, H2-Aa, H2-K1, H2-Q7, H2-T11-ps, H3c1, H3c3, Heatr1, Herc6, Hes1, Hexa, Hmgcs2, Hnrnph1, Hoxb3, Hs2st1, Hsp90b1, Hspb1, Hspb6, Hspd1, Htra1, Hyou1, Id4, Ifitm2, Ifitm3, Igf1, Igf1r, Igf2bp2, Igfbp3, Igfbp6, Iglc1, Igtp, Iigp1, Ikbkb, Il18, Il1r1 (PMID 31558096)
- Inpp4b, Inpp5d, Itgae, Jmjd6, Kars1, Kat2a, Kif23, Klf2, Klhl13, Klhl24, Klhl9, Krt7, Lhfpl6, Lpgat1, Lrat, Lrrc41, Lyz2, Mcm7, Meis2, Slc75a1, Mmp14, Mnat1, Mob1a, Mrps2, Mta1, Mycbp2, Myl9, Mylk, Nck1, Ndufs7, Ndufv3, Nfil3, Nme1, Notch1, Nr3c1, Nucb2, Nudcd3, Nup37, Nup62, Nup85, P3h3, Pank2, Panx1, Pdia5, Pigf, Pik3cg, Plau, Pnp2, Polr1h, Polr2c, Polr3b, Ppargc1a, Ppib, Prc1, Prkab1, Prkag2, Prkch, Prkg1, Prss8, Psen1, Psmd12, Ptk2b, Ptprc, Ptprk, Pwp1, Rap1gap, Rbm15b, Reg1, Rela, Relb, Rfng, Rgs2, Rims1, Rnaseh2a, Rnf125, Rpa1, Rpn1, Rps6ka1, Rraga, Rrs1, Scg2, Sel1l, Senp6, Selenon, Serping1, Sesn1, Slc1a2, Slc1a3, Slc27a1, Slc27a2, Slc30a5, Slc35a3, Slc6a20a, Slco2b1, Smad1, Smarcc1, Smarcd2, Snrpe, Socs2, Spcs3, Spdef, Sqle, Srrt, Srsf1, St3gal2, Sumf1, Tab2, Tbx2, Tcf4, Tesk1, Thbd, Thy1, Tiam1, Tjp1, Tm7sf3, Tm9sf3, Tmem109, Tmem97, Trap1, Trgc3, Trim28, Trp53inp2, Tsc2, Tspan6, Tubb6, Utp4, Vegfa, Vim, Wdr3, Wdtc1, Xbp1, Yars2, Ythdf1, Zbp1, Zfp395, Zg16 (PMID 31558096)

The compound affects the expression of mRNA:
- Erbb3 (PMID 31558096)

Effects on cell and tissue processes:
- the compound results in decreased succinate dehydrogenase activity, in Liver (PMID 10561079)

Compound: folpet (MeSH C005020)
